Candidate Homo sapiens genes, from OCR of the figure and alias matching: FLNA, MAP3K5, TRAF2, MAPK8, MAPK9, MAPK10

Caption: Model illustrating the process in which IAV NP interrupts FLNA-TRAF2 interaction thus allowing increased availability of TRAF2 for TRAF2-ASK-1 mediated JNK stress signaling pathway activation. The activation of the JNK stress signaling pathway resulted in an increase in the levels of apoptosis-related markers and hence, increased levels of cell death.
Paper: Influenza A Virus Nucleoprotein Activates the JNK Stress-Signaling Pathway for Viral Replication by Sequestering Host Filamin A Protein. Anshika Sharma, et al. Front Microbiol. 2020;11:581867. PMC7546217, F12
Pathway figure: Model illustrating the process in which IAV NP interrupts FLNA-TRAF2 interaction thus allowing increased availability of TRAF2 for TRAF2-ASK-1 mediated JNK stress signaling pathway activation
